Reaction: M_trehalose_keto_mycolate__2_cyclopropanated_rings + M_trehalose_mycolate___2_cyclopropanated_rings = alpha,alpha-trehalose + Trehalose dimycolate (alpha mycolate + methoxymycolate)
Not balanced or not checked.
Compounds:
- M_trehalose_keto_mycolate__2_cyclopropanated_rings (MNXM12172; seedM:cpd16256)
- M_trehalose_mycolate___2_cyclopropanated_rings (MNXM6323; seedM:cpd16252)
- alpha,alpha-trehalose (MNXM1364185; chebi:16551), C12H22O11, charge 0, SMILES OC[C@H]1O[C@H](O[C@H]2O[C@H](CO)[C@@H](O)[C@H](O)[C@H]2O)[C@H](O)[C@@H](O)[C@@H]1O
- Trehalose dimycolate (alpha mycolate + methoxymycolate) (MNXM3107; biggM:tdm4)

The same reaction in each source database:
- ModelSEED: M_trehalose_mycolate___2_cyclopropanated_rings + M_trehalose_keto_mycolate__2_cyclopropanated_rings = TRHL + trehalose dimycolate (alpha mycolate+methoxymycolate)

Names: trehalose-dimycolate-synthesis; TDMS4; trehalose_dimycolate_synthesis

Source identifiers: ModelSEED rxn11377
MetaNetX MNXR136653
